Solute carrier family 2, facilitated glucose transporter member 4 (gene SLC2A4, UniProt Q27994, BMDBP02025)

Organism: Bos taurus
Type: enzyme
General function: Carbohydrate transport and metabolism
Specific function: Insulin-regulated facilitative glucose transporter

Associated metabolites:
D-Glucose; Sucrose